Regulatory module: Module M4: sulfate assimilation
Species: Bacillus subtilis subsp. subtilis str. 168
Database: Abasy Atlas
Enriched processes: sulfate assimilation (GO:0000103, q = 3.5e-04); cysteine biosynthetic process (GO:0019344, q = 1.5e-04); hydrogen sulfide biosynthetic process (GO:0070814, q = 5.9e-04)
Method: natural decomposition of the regulatory network into locally independent modules

Genes:
- cysI
- cysJ: sulfite reductase [NADPH] flavoprotein alpha-component
- cysL: HTH-type transcriptional regulator CysL
